A drug

## Properties
  Formula: C6H12O6. C2H4O2
  Exact mass: 240.0845
  Mol weight: 240.2078

## Efficacy
  Laxative, Pharmaceutic aid (suspending, tablet excipient, viscosity-increasing)

## Class
  Gastrointestinal agent
  DG01770  Laxative

The drug described above: Carmellose (JP18/NF/INN)
KEGG drug D07622
Also called: Croscarmellose (INN); Carboxymethylcellulose; CMC; Intrasite gel (TN)

## Classification
  Risk category of Japanese OTC drugs > Third-class OTC drugs > Inorganic and organic chemicals > Carmellose
  Drug groups > Gastrointestinal agent > DG01770  Laxative > DG01772  Carmellose
  Drugs listed in the Japanese Pharmacopoeia > Chemicals

## Comment
  bulk-forming
  Chemical structure group: DG01772
  Product (DG01772): D01544<JP>

## Cross-references
  CAS: 9000-11-7
  PubChem: 51091930
  ChEBI: 85146
  LigandBox: D07622
